Drug: Azidamfenicol (INN/BAN/DCF)
KEGG drug D07411
Also called: Posifenicol (TN)

Properties:
- Formula: C11H13N5O5
- Exact mass: 295.0917
- Mol weight: 295.25

Efficacy:
- Antibacterial, Protein biosynthesis inhibitor

Targets:
- 50S ribosomal subunit

Class:
- Antibacterial
- DG01576  Amphenicol type antibacterial

Classification:
- Anatomical Therapeutic Chemical (ATC) classification > S SENSORY ORGANS > S01 OPHTHALMOLOGICALS > S01A ANTIINFECTIVES > S01AA Antibiotics > S01AA25 Azidamfenicol
- Drug groups > Antibacterial > DG01576  Amphenicol type antibacterial
- Antimicrobials > Antibacterials > Protein biosynthesis inhibitor > Amphenicol

Comment:
- Amphenicol derivative
- ATC code: S01AA25

Cross-references:
- CAS: 13838-08-9
- PubChem: 51091747
- LigandBox: D07411
- J-GLOBAL: J8.449B
